EC 4.2.1.6: galactonate dehydratase

Class: Lyases (EC 4.-.-.-) > Carbon-oxygen lyases (EC 4.2.-.-) > Hydro-lyases (EC 4.2.1.-)
Reaction catalysed:
- D-galactonate = 2-dehydro-3-deoxy-D-galactonate + H2O
Rhea reactions: D-galactonate = 2-dehydro-3-deoxy-D-galactonate + H2O (RHEA:18649)
Comments:
- The enzyme shows no activity with D-gluconate. cf. EC 4.2.1.140.
Cofactors recorded on its proteins: Mg(2+) (48), [2Fe-2S] cluster (1), Co(2+) (1), Mn(2+) (1), Ni(2+) (1)
Pathways recorded on its proteins:
- Carbohydrate acid metabolism; D-galactonate degradation; D-glyceraldehyde 3-phosphate and pyruvate from D-galactonate (45)
- Carbohydrate acid metabolism; D-gluconate degradation (2)
- Carbohydrate metabolism (1)

Swiss-Prot proteins (48 in 47 organisms):
- Cronobacter sakazakii (strain ATCC BAA-894) (Enterobacter sakazakii): dgoD (A7MN07)
- Enterobacter sp. (strain 638): dgoD (A4W4R9)
- Escherichia coli (strain 55989 / EAEC): dgoD (B7L836)
- Escherichia coli (strain ATCC 8739 / DSM 1576 / NBRC 3972 / NCIMB 8545 / WDCM 00012 / Crooks): dgoD (B1IYQ2)
- Escherichia coli (strain K12 / DH10B): dgoD (B1X9C1)
- Escherichia coli (strain K12 / MC4100 / BW2952): dgoD (C4ZYW9)
- Escherichia coli (strain K12): dgoD (Q6BF17)
- Escherichia coli (strain SE11): dgoD (B6I3S5)
- Escherichia coli (strain SMS-3-5 / SECEC): dgoD1 (B1LPS5), dgoD2 (B1LL17)
- Escherichia coli (strain UTI89 / UPEC): dgoD (Q1R4P4)
- Escherichia coli O139:H28 (strain E24377A / ETEC): dgoD (A7ZTP7)
- Escherichia coli O17:K52:H18 (strain UMN026 / ExPEC): dgoD (B7NF09)
- Escherichia coli O1:K1 / APEC: dgoD (A1AHM7)
- Escherichia coli O45:K1 (strain S88 / ExPEC): dgoD (B7MGB3)
- Escherichia coli O6:K15:H31 (strain 536 / UPEC): dgoD (Q0TB15)
- Escherichia coli O7:K1 (strain IAI39 / ExPEC): dgoD (B7NQZ2)
- Escherichia coli O8 (strain IAI1): dgoD (B7M4I1)
- Escherichia coli O81 (strain ED1a): dgoD (B7N1Z6)
- Escherichia coli O9:H4 (strain HS): dgoD (A8A6F2)
- Escherichia fergusonii (strain ATCC 35469 / DSM 13698 / CCUG 18766 / IAM 14443 / JCM 21226 / LMG 7866 / NBRC 102419 / NCTC 12128 / CDC 0568-73): dgoD (B7LK34)
- Klebsiella pneumoniae subsp. pneumoniae (strain ATCC 700721 / MGH 78578): dgoD (A6TFZ4)
- Klebsiella variicola (strain 342) (Klebsiella pneumoniae): dgoD (B5XW18)
- Pectobacterium atrosepticum (strain SCRI 1043 / ATCC BAA-672) (Erwinia carotovora subsp. atroseptica): dgoD (Q6CYT9)
- Picrophilus torridus (strain ATCC 700027 / DSM 9790 / JCM 10055 / NBRC 100828 / KAW 2/3): gad (Q6L1T2)
- Ralstonia nicotianae (strain ATCC BAA-1114 / GMI1000) (Ralstonia solanacearum): dgoD (Q8XVS8)
- Ralstonia pickettii (strain 12J): dgoD (B2UCA8)
- Rhizobium leguminosarum bv. trifolii (strain WSM2304): araD (B5ZZ34)
- Saccharolobus solfataricus (strain ATCC 35092 / DSM 1617 / JCM 11322 / P2) (Sulfolobus solfataricus): gad (Q97U27)
- Salmonella choleraesuis (strain SC-B67): dgoD (Q57I11)
- Salmonella dublin (strain CT_02021853): dgoD (B5FN00)
- Salmonella enteritidis PT4 (strain P125109): dgoD (B5QUN9)
- Salmonella gallinarum (strain 287/91 / NCTC 13346): dgoD (B5RFZ8)
- Salmonella heidelberg (strain SL476): dgoD (B4TA81)
- Salmonella newport (strain SL254): dgoD (B4SY97)
- Salmonella paratyphi A (strain AKU_12601): dgoD (B5BIK9)
- Salmonella paratyphi B (strain ATCC BAA-1250 / SPB7): dgoD (A9MWL9)
- Salmonella typhimurium (strain LT2 / SGSC1412 / ATCC 700720): dgoD (Q8ZKZ1)
- Serratia proteamaculans (strain 568): dgoD (A8G7R4)
- Variovorax paradoxus (strain S110): dgoD (C5CZC3)
- Verminephrobacter eiseniae (strain EF01-2): dgoD (A1WPC7)
- Xanthomonas campestris pv. campestris (strain 8004): dgoD (Q4UTT5)
- Xanthomonas campestris pv. campestris (strain ATCC 33913 / DSM 3586 / NCPPB 528 / LMG 568 / P 25): dgoD (Q8P9V1)
- Xanthomonas campestris pv. campestris (strain B100): dgoD (B0RTW1)
- Xanthomonas citri pv. citri (strain 306): dgoD (Q8PLN0)
- Xanthomonas euvesicatoria pv. vesicatoria (strain 85-10) (Xanthomonas campestris pv. vesicatoria): dgoD (Q3BUN6)
- Xanthomonas oryzae pv. oryzae (strain MAFF 311018): dgoD (Q2P1Q3)
- Xanthomonas oryzae pv. oryzae (strain PXO99A): dgoD (B2SV55)
